Pathway figure: Resistance to PARP inhibitors
Paper: Clinical application of PARP inhibitors and emerging strategies to overcome resistance: a pan-cancer perspective. Jiahui Xiang, et al. Biomark Res. 2026;14(NA). PMC13069774, F3
Text mining of the figure suggests these Homo sapiens genes: PARP1, PARG, ATMIN, MRE11, MIR622, DYNLL1, TRIP13, ERCC6L2, ATM, SYK, RIF1, RAD51, BRCA1, KLF5, EHF, ELF3, E2F7, CHD1, STK39, ZNF251, UFL1, UFSP2, EZH2

Caption: Mechanisms of resistance to PARP inhibitors. (1) alterations in the PARP1 signaling pathway disrupt the synthetic lethality associated with PARPi. Mutations in PARP1 can lead to reduced efficacy of standard inhibitors or result in a diminished capacity for DNA trapping (a). The loss of PARG or ARH3, which are enzymes responsible for removing PARylation modifications, can restore the normal signaling pathways mediated by PARP1 (b). Additionally, the formation of stable complexes between PARP1 and KAT6A and APEX1 or HMGB3 decreases the amount of PARP1 that becomes trapped at DNA single-strand break sites (c). (2) HR restoration can occur through the reactivation of HRR genes (d), restoration of end resection at DSBs (e), upregulation of RAD51 (f), and remodeling and modification of chromosomes (g). The 53BP1–RIF1-Shieldin complex, along with CST, plays a critical role in stabilizing the ends of DSBs, thereby preventing degradation mediated by MRE11. ATMIN, DYNLL1, and TLK serve as regulators that enhance the functionality of the 53BP1–RIF1-Shieldin-CST complex; conversely, TRIP13 inhibits its formation. Ku and DNA PKcs participate in repairing end excision while concurrently inhibiting HRR mechanisms, a process facilitated by ERCC6L2. Additionally, miR-622 and Cxorf56 act to inhibit this mechanism. DSBs facilitate the recruitment of ATM, which subsequently phosphorylates Syk and CtIP, thereby inducing degradation via MRE11. HLEB inhibits MRE11. (3) a stalled RF generates one-ended DSBs through the actions of SMARCAL1, ZRANB3, and HLTF, the absence of which confers resistance against PARPi (h). MRE11 plays a critical role in degrading stalled RF; its recruitment is enhanced by PTIP-MLL3/4 methyltransferase, which modifies H3K4me1/3, thus facilitating the recruitment of the nucleosome remodeling factor CHD4. The UFMylation of PTIP by UFL1 represents a crucial process; loss of UFL1 or overexpression of the UFM1 protease UFSP2 leads to resistance. Furthermore, EZH2 mediates MUS81 nuclease recruitment through H3K27 modification, thereby contributing to the degradation (i). A dotted-line box indicates a decrease in activity, while a solid-line box signifies an increase in activity. PARPi, PARP inhibitors; HRR, homologous recombination repair; DSBs, double-strand breaks; RF, replication fork
